Protein: PTGS2 (prostaglandin-endoperoxide synthase 2)
Species: Homo sapiens
Database: PhosphoSitePlus regulatory sites
Protein type: EC 1.14.99.1; Lipid Metabolism - arachidonic acid; Oxidoreductase
UniProt: P35354

Modified sites with a known effect (2):
- Y446 phosphorylation: DQSRQMKyQSFNEYR | domain An_peroxidase | function: enzymatic activity, induced | PMID 24970799
- S601 phosphorylation: TVLLKERsTEL____ | function: protein degradation; molecular association, regulation; intracellular localization | process: signaling pathway regulation | protein binding: NLRP3 (disrupted); DERL1 (induced) | PMID 31612242
